Reaction: ent-copalyl-diphosphate diphosphate-lyase (cyclizing, ent-beyerene-forming)
KEGG reaction R13313

Equation:
ent-Copalyl diphosphate <=> ent-Beyerene + Diphosphate

Compounds:
- Diphosphate (C00013, H4P2O7)
- ent-Copalyl diphosphate (C06089, C20H36O7P2)
- ent-Beyerene (C22911, C20H32)

Enzymes:
- ent-beyerene synthase (EC 4.2.3.229)
